Classical drug development pathway and drug repurposing options
Drug repurposing in oncology: Compounds, pathways, phenotypes and computational approaches for colorectal cancer. Patrycja Nowak-Sliwinska, et al. Biochim Biophys Acta Rev Cancer. 2019 Apr;1871(2):434-454. PMC6528778, SF2
